GYPGKF-NH(2)
Homo sapiens, Comparative Toxicogenomics Database, MeSH C482002

Interactions in context:
- [GYPGKF-NH(2) binds to and results in increased activity of F2RL3 protein] inhibits the reaction [CGB3 protein results in increased chemical synthesis of Progesterone] (PMID 22207716)
